Kinetic measurements of one enzymatic reaction
Dianthus caryophyllus: cyanidin 3-O-glucoside 5-O-glucosyltransferase (acyl-glucose) (EC 2.4.1.299), AA5GT (E3W9M2). Source: A novel glucosylation reaction on anthocyanins catalyzed by acyl-glucose-dependent glucosyltransferase in the petals of carnation and delphinium (PMID 20971893).
  - forward direction; tissue petal; recombinant; pH 6, 30 °C; kcat/Km(1-O-Feruloyl-beta-D-glucose) 120 M^-1 s^-1, concentration(unknown compound) 0.00484 to 0.0061 mg/ml, concentration(1-O-Feruloyl-beta-D-glucose) 2e-05 to 0.0005 M, kcat 0.12 ± 0.02 s^-1, Km(1-O-Feruloyl-beta-D-glucose) 0.001002 ± 0.00018 M

Reaction: H2O + 1-O-Feruloyl-beta-D-glucose <-> Glucose + Ferulate (SABIO-RK)
MetaNetX Reaction: MNXR172260